A KEGG ortholog group

Functional classification
* KEGG Orthology (KO) > Brite Hierarchies > Protein families: genetic information processing > Chromosome and associated proteins
* Chromosome and associated proteins > Eukaryotic type > Centromeric chromatin formation proteins > Kinetochore proteins > NMS complex

This ortholog is kinetochore protein Spc7/SPC105.
KEGG ortholog K11563
Symbol: SPC7, SPC105

Genes in model organisms
* Saccharomyces cerevisiae (budding yeast): SPC105
* Schizosaccharomyces pombe (fission yeast): spc7

References
* Pagliuca C et al. Roles for the conserved spc105p/kre28p complex in kinetochore-microtubule binding and the spindle assembly checkpoint. PLoS One 4:e7640 (2009) PMID:19893618
